7-ketocholesterol-induced leukocyte-endothelial interactions
7-Ketocholesterol enhances leukocyte adhesion to endothelial cells via p38MAPK pathway. Mariko Tani, et al. PLoS One. 2018;13(7):e0200499. PMC6067699, Fig 6

7-ketocholesterol induces E-selectin expression mediated by ATF-2 and involves the p38MAPK activation pathway, which together increase the number of leukocyte interaction to endothelial cells.

Text mining of the figure suggests these Homo sapiens genes: MAPK12, GLI2, MAPK11, MAPK13, ATF2, MAPK1, RELB, NFKB2, MAPK9, MAPK14, MAPK10, RELA, NFKB1, REL, MAPK8, MAPK3
